One subsystem of Casini2022 - genome scale metabolic model (iMTD22IC) of Methanothermobacter thermautotrophicus Delta H (BioModels MODEL2211290001), a genome-scale metabolic model of Methanothermobacter thermautotrophicus str. Delta H: 4 reactions and 5 genes.

1. CfbA: Sirohydrochlorin cobalt chelatase (Ni-sirohydrochlorin synthesis), EC 4.99.1.11
   Sirohydrochlorin + Nickel ion, Ni2+_c ⇌ 2 Intracellular proton, H+_c + Ni-sirohydrochlorin  (cytosol)
   Genes: ISG35_06665

2. CfbDC: Ni-sirohydrochlorin a,c-diamide reductive cyclo-ligase (ADP-forming), EC 6.3.3.7
   ATP + Ni-sirohydrochlorin a,c-diamide + water + 3 NADH + 4 Intracellular proton, H+_c → 15,17-seco-F430-17-acid + ADP + Phosphate + 3 NAD+  (cytosol)
   Genes: ISG35_07270 and ISG35_02975

3. CfbE: coenzyme F430 synthase, EC 6.4.1.9
   15,17-seco-F430-17-acid + ATP → Coenzyme F430 (oxidized) + ADP + Phosphate  (cytosol)
   Genes: ISG35_04105

4. CfbB: Cobyrinic acid a,c-diamide synthase, EC 6.3.5.12
   2 ATP + Ni-sirohydrochlorin + 2 L-Glutamine + 2 water → 2 ADP + 2 L-Glutamate + 2 Intracellular proton, H+_c + 2 Phosphate + Ni-sirohydrochlorin a,c-diamide  (cytosol)
   Genes: ISG35_06965

Subsystem: Coenzyme F430 synthesis